Reaction: NADH + H+ + 1-Phenyl-1,2-propanedione <-> Unknown + NAD+ (SABIO-RK)

Rattus norvegicus: sepiapterin reductase (EC 1.1.1.153), Spr (P18297). Source: Carbonyl reductase activity of sepiapterin reductase from rat erythrocytes (PMID 3904835).
  - H+ + NADH + 1-Phenyl-1,2-propanedione => NAD+ + Unknown; tissue erythrocyte; rate law Michaelis-Menten; pH 6.4, 25 °C; Vmax/Km(1-Phenyl-1,2-propanedione) 3 l g^-1 s^-1, concentration(NADH) 0.0003 M, Km(1-Phenyl-1,2-propanedione) 0.0001185 ± 1.48e-05 M, Vmax 0.0003533 ± 2.5e-05 mol s^-1 g^-1
  - 1-Phenyl-1,2-propanedione + H+ + NADH => NAD+ + Unknown; tissue erythrocyte; rate law Michaelis-Menten; pH 6.4, 25 °C; Vmax 0.0003533 ± 2.5e-05 mol s^-1 g^-1, Km(NADH) 0.0001255 ± 8.4e-06 M, concentration(1-Phenyl-1,2-propanedione) 0.00025 M